MNXR121489: methylthioalkylmalate synthase

Reaction: acetyl-CoA + an omega-(methylsulfanyl)-2-oxoalkanoate + H2O = CoA + a 2-[(omega-methylsulfanyl)alkyl]malate
Not balanced or not checked.
Compounds:
- acetyl-CoA (MNXM1104266; chebi:57288), C23H34N7O17P3S, charge -4, SMILES CC(=O)SCCNC(=O)CCNC(=O)[C@H](O)C(C)(C)COP(=O)([O-])OP(=O)([O-])OC[C@H]1O[C@@H](N2C=NC3=C2N=CN=C3N)[C@H](O)[C@@H]1OP(=O)([O-])[O-]
- an omega-(methylsulfanyl)-2-oxoalkanoate (MNXM730557; metacycM:CPD-19485), C4H5O3S*, charge -1, SMILES CS[*]CC(=O)C(=O)[O-]
- H2O (WATER; mnx:WATER), H2O, charge 0, SMILES [H]O[H]
- CoA (MNXM727276; chebi:57287), C21H32N7O16P3S, charge -4, SMILES CC(C)(COP(=O)([O-])OP(=O)([O-])OC[C@H]1O[C@@H](N2C=NC3=C2N=CN=C3N)[C@H](O)[C@@H]1OP(=O)([O-])[O-])[C@@H](O)C(=O)NCCC(=O)NCCS
- a 2-[(omega-methylsulfanyl)alkyl]malate (MNXM730316; metacycM:CPD-19482), C6H8O5S*, charge -2, SMILES CS[*]CC(O)(CC(=O)[O-])C(=O)[O-]
EC numbers: 2.3.3.17 (methylthioalkylmalate synthase)

The same reaction in each source database:
- MetaCyc RXN-18197: an omega-(methylsulfanyl)-2-oxoalkanoate + acetyl-CoA + H2O = a 2-[(omega-methylsulfanyl)alkyl]malate + coenzyme A + H+
- ModelSEED rxn41285: H2O + Acetyl-CoA + CPD-19485 = CoA + H+ + CPD-19482
